MNXR144885: formate dehydrogenase (quinone-8: 2 protons)

Reaction: 2 PMF [side 1] + CO2 [side 2] + ubiquinol-8 [side 2] = 2 PMF [side 2] + formate [side 2] + ubiquinone-2 [side 2]
Not balanced or not checked. Transport between compartments.
Compounds:
- PMF (MNXM01; mnx:PMF), H, charge 1, SMILES [H+]
- CO2 (MNXM13; chebi:16526), CO2, charge 0, SMILES O=C=O
- ubiquinol-8 (MNXM191; chebi:61682), C49H76O4, charge 0, SMILES COC1=C(O)C(C)=C(C/C=C(\C)CC/C=C(\C)CC/C=C(\C)CC/C=C(\C)CC/C=C(\C)CC/C=C(\C)CC/C=C(\C)CCC=C(C)C)C(O)=C1OC
- formate (MNXM39; chebi:15740), CHO2, charge -1, SMILES [H]C(=O)[O-]
- ubiquinone-2 (MNXM723089; chebi:46372), C19H26O4, charge 0, SMILES COC1=C(OC)C(=O)C(C/C=C(\C)CCC=C(C)C)=C(C)C1=O

The same reaction in each source database:
- ModelSEED rxn13830 (formate dehydrogenase (quinone-8: 2 protons); FDH2): Formate [inside] + 3 H+ [inside] + Q [inside] = CO2 [inside] + 2 H+ [outside] + Ubiquinol-8 [inside]
